Cadmium
Perca flavescens, Comparative Toxicogenomics Database, MeSH D002104

Cadmium results in decreased expression of mRNA:
- ABCD3A, ACAD11, ACLYA, ALDH7A1, ALYREF, ANXA5, ASF1A, ATPAF1, BTG1, CDH23, CDK2AP2, CHAC1, CHD2, CIRBP, COG7, DCXR, DDX18, ECI1, EIF3A, EIF3B, ELOVL5, F9, FMO, GSTA3, HAMP, HARS, HMGB1, HYOU1, IGF2BP2A, IGFBP7, JPT1, KEAP1A, KLF2, KMO, LRIG3, MAPK13, MB, MD19B, MEPD, MGST1, MRPL4, MUL1, NDUFB7, NDUFS8, NFIL3, NOSIP, NPR2, OCLN, OGDH, ONECUT1, PABPC1B, PCSK5B, PLAK, PLD3, PNP, PPARGC1A, PSMD14, RBM25, RBM39, RPL10A, RPL34, RPS17, RS15, SDC2A, SGK2, SMG5, SPTAN1, SRSF11, SULT1C1, SULT3A1, SYRC, TFCP2L1, THRB, TMEM114, TPM4A, TTC36, TYMS, UBR5, VWA5A (PMID 24084258)

Cadmium results in increased expression of mRNA:
- ACADM, ACTR3, ALAT2, ALDH2, ALDH4A1, APOA4, ATP1B1, ATP6, C9, CALR, CAT, CDH1, CLDN7A, COX1, CPN1, CSAD, CTH, DMBT1, EF-1A, EIF4BA, F2, F5, FGGY, FTCD, GBLP, GCAT, GJA13.1, HADH, HOGA1, HSD17B10, HSD17B4, HSP90B1, IF5, ITIH2, LGMN, MAP3K7, MST1, OXCT1A, PAH, PAICS, PDIA3, PLG, PNN, RDH3, RHBDF1, RL15, RPL10, RPL17, RPL18A, RPLP0, RPN1, RPS12, RS2, RS3A, RSSA, SCD, SCP2, SELENOP, SHMT2, SLC27A6, SUCLG1, TF, THRA, VTNB, ZBTB17 (PMID 24084258)
- MGST3 (PMID 24915613)

Cadmium results in increased activity of protein:
- CAT, CES1 (PMID 24915613)

Interactions in context:
- Cadmium inhibits the reaction [POMC protein results in increased secretion of Hydrocortisone] (PMID 15019247)
